Regulon: GCR2 regulon (part 1 of 5)
Species: Saccharomyces cerevisiae S288c
Database: YEASTRACT+
Systematic name: YNL199C
Product: Gcr2p
Targets: 5681 genes: 173 with DNA binding evidence, 5659 with expression evidence, 151 with both
Sign: positive means that the factor raises the gene's expression

Chip-on-chip (direct evidence; Harbison 2004, PMID 15343339). Strain S288c. Condition: YPD medium; mid-log phase. Genes bound (19):
SLM5, YDR042C, YDR048C, YDR526C, FRD1, RPA34, VPS55, YLL032C, TRX1, PDC1, RPS28B, PET111, RPS19A, IFM1, RUP1, SFL1, VIK1, YPL251W, YDR210C-C

Chip-on-chip (direct evidence; Harbison 2004, PMID 15343339). Strain S288c. Genes bound (1):
YDR210C-C

Chip-on-chip (direct evidence; Workman 2006, PMID 16709784). Strain S288c. Genes bound (1):
CMI7

RT-PCR - wt vs mutant promoter sequence (direct evidence; Mostovoy 2016, PMID 27190003). Strain S288c. Condition: SD medium, antisense transcription of the upstream gene. Genes positively regulated (1):
NNR2

ChIP-exo (direct evidence; Holland 2019, PMID 30976803). Strain CEN.PK 113-5D. Condition: Cells were cultivated in chemostats in anaerobic glucose limited medium with a dilution rate of 0.1 h-1 at 30.C. Samples were collected after steady state was achieved for 48-60 h. Genes bound (24):
PGI1, ADP1, PGK1, GPD1, TPI1, BMH1, TDH3, ENO1, ENO2, RIX1, TDH2, GPM1, FBA1, PDC1, PFK2, FYV6, KRE33, MDH2, TRM13, ADH1, MAM3, GCR1, CDC19, TDH1

ChIP-exo (direct evidence; Holland 2019, PMID 30976803). Strain CEN.PK 113-5D. Condition: Cells were cultivated in chemostats in ethanol limited medium with a dilution rate of 0.1 h-1 at 30.C. Samples were collected after steady state was achieved for 48-60 h. Genes bound (20):
PGI1, PDI1, GLK1, ADP1, PGK1, GPD1, TPI1, BMH1, TDH3, PFK1, ENO1, ENO2, TDH2, GPM1, FBA1, PDC1, YAP1, PFK2, MAM3, GCR1

ChIP-exo (direct evidence; Holland 2019, PMID 30976803). Strain CEN.PK 113-5D. Condition: Cells were cultivated in chemostats in nitrogen limited medium with a dilution rate of 0.1 h-1 at 30.C. Samples were collected after steady state was achieved for 48-60 h. Genes bound (6):
HXK1, TDH3, TDH2, GPM1, FBA1, ADH1

ChIP (direct evidence; Cha 2021, PMID 33367825). Strain BY4741. Condition: YPD medium. Genes bound (3):
PGK1, ENO2, ADH1

TAP pull-down assay (direct evidence; Cha 2021, PMID 33367825). Strain BY4741. Condition: YPD medium. Genes bound (1):
GCR1

Chip-on-chip (direct evidence; Lee 2002, PMID 12399584). Strain S288c. Condition: YPD medium; mid-log phase. Genes bound (91):
AMN1, YBR184W, PGI1, COS111, SLM5, OCA4, NUS1, ARF1, RPL31A, RMD1, YRB1, RCR2, YDR042C, YDR048C, VMS1, CSN9, NVJ3, CPP2, SNU56, RRP45, DPP1, IRC3, PRP3, YDR526C, RBA50,
NPR2, TMA20, PRE1, PRP22, CWH41, RPN14, NNF2, SKN1, RBG2, HIP1, TDH3, SLH1, LAM1, SVP26, CFD1, RCY1, PRP21, ECM25, DAS1, RPA34, SYS1, COX16, TDH2, VPS55, AIM25,
MET5, GPM1, FBA1, MRT4, YLL032C, ATG26, NMT1, VPS63, YPT6, RED1, DLT1, MTF1, PET111, PCL1, CYB5, COG6, LYS9, RPS19A, ADH1, YOL024W, IFM1, SFM1, RUP1, SFL1, PDE2,
VIK1, YPL251W, VPS30, PMA2, RPN7, GLD1, SWD1, ECM15, YGR038C-A, SNR190, YLR035C-A, SNR57, SUP4, YNCD0021C, YNCE0013W, YNCJ0001C

Chip-on-chip (direct evidence; Harbison 2004, PMID 15343339). Strain S288c. Condition: SC medium; mid-log phase. Genes bound (56):
HSL7, CKS1, YBR144C, ADH5, PGI1, INH1, MRX9, LYS14, SNU56, GNP1, SMT3, GLY1, YEL045C, IES6, IES5, BMH1, ZRT1, FZF1, PCL10, YGL102C, YGK1, PYC1, ERG25, YGR190C, TDH3,
PFK1, YGR242W, SBP1, YHR173C, ENO2, CTR2, ELO1, CDC6, TDH2, GPM1, FBA1, NUP120, PAU17, BPT1, YPS3, HRI1, BUD22, MSN2, PFK2, YMR206W, CSL4, SUN4, ADH1, WTM1, YOR302W,
CPA1, TYE7, CDC19, IST2, RFC5, YGR038C-A

ChIP-exo (direct evidence; Holland 2019, PMID 30976803). Strain CEN.PK 113-5D. Condition: Cells were cultivated in chemostats in respiratory glucose limited medium with a dilution rate of 0.1 h-1 at 30.C. Samples were collected after steady state was achieved for 48-60 h. Genes bound (36):
PGI1, PDI1, GLK1, ADP1, PGK1, GPD1, TPI1, BMH1, HXK1, TDH3, PFK1, YAP1802, MPC3, ENO1, ENO2, MET28, YAP5, RNR2, TDH2, RSM7, GPM1, FBA1, PCK1, TPO1, PDC1,
PFK2, MDH2, TRM13, ZEO1, ADH1, MAM3, CPA1, GCR1, GPH1, CDC19, TDH1

lacZ - wt vs TF mutant (indirect evidence; Türkel 1999, PMID 10455229). Strain YST104. Condition: Exponential growth in YNB media + 0,1% glucose. Genes positively regulated (1):
HXT4

lacZ - wt vs TF mutant (indirect evidence; Türkel 1999, PMID 10455229). Strain YST104. Condition: Exponential growth in YNB media + 2% glycerol+2% lactate. Genes positively regulated (1):
HXT4

Primer extension - wt vs TF mutant (indirect evidence; Deminoff 2001, PMID 11333224). Strain SD5 (MATALFA leu2-3,112 hist6 ura4-52 trp1DELTA:: LEU2 gcr2DELTA::ura3 gcr1DELTA4::URA3). Condition: YPD. Genes positively regulated (3):
ENO1, ENO2, CDC19

Microarray analysis - WT vs TF Deletion (indirect evidence; Sasaki 2005, PMID 15645478). Strain 2845. Condition: Grown in rich medium supplemented with 2% each of glycerol and lactate (YPAGL). For the analysis: Cells grown in glucose at 30 °C in 100 ml rich medium supplemented with 2% glucose (YPAD) in 500 ml Erlenmeyer flasks; harvest at OD 600 = 0.5.. Transcription factor gene deletion. Genes positively regulated (14):
PGI1, PGK1, HXT7, HXT6, HXT3, HXK2, PFK1, ENO1, ENO2, GPM1, FBA1, ADH2, ADH1, CDC19

Microarray analysis - WT vs TF Deletion (indirect evidence; Sasaki 2005, PMID 15645478). Strain 2845. Condition: Grown in rich medium supplemented with 2% each of glycerol and lactate (YPAGL). For the analysis: Cells grown in glycerol + lactate at 30 °C in 100 ml YPAGL starting from OD600 = 0.01 after subculture in YPAGL; harvest at OD 600 = 0.5. Transcription factor gene deletion. Genes positively regulated (14):
PGI1, PGK1, TPI1, TDH3, ENO1, ENO2, GUT2, GPP1, TDH2, GPM1, FBA1, PFK2, CDC19, TDH1

Microarray analysis - WT vs TF Deletion (indirect evidence; Sasaki 2005, PMID 15645478). Strain 2845. Condition: Grown in rich medium supplemented with 2% each of glycerol and lactate (YPAGL). For the analysis: Cells grown in glucose at 30 °C in 100 ml rich medium supplemented with 2% glucose (YPAD) in 500 ml Erlenmeyer flasks; harvest at OD 600 = 0.5.. Transcription factor gene deletion. Genes negatively regulated (25):
GLK1, CIT2, GPD1, SDH4, ATP5, ATP17, QCR7, DLD3, QCR6, COX13, QCR9, QCR8, CYC1, SDH3, SDH2, ACO1, FBP1, NDI1, CYB2, HXT2, COX5A, CIT1, ATP4, ATP20, ATP1

RT-PCR - wt vs TF mutant (indirect evidence; Sasaki 2005, PMID 15645478). Strain YHU3002-8C-F16. Condition: YPAGL medium; mid-log phase. Genes negatively regulated (7):
SDH4, HAP2, HAP4, HAP1, ACO1, HAP5, SIP4

RT-PCR - wt vs TF mutant (indirect evidence; Sasaki 2005, PMID 15645478). Strain YHU3002-8C-F16. Condition: YPAD medium; mid-log phase. Genes negatively regulated (5):
HAP2, SDH1, HAP1, ACO1, SIP4

RT-PCR - wt vs TF mutant (indirect evidence; Sasaki 2005, PMID 15645478). Strain YHU3002-8C-F16. Condition: YPAD medium; mid-log phase. Genes positively regulated (2):
HAP4, HAP5

lacZ - wt vs TF mutant (indirect evidence; Sasaki 2005, PMID 15789351). Strain YHU3002-8C-F16. Condition: Transformants were grown to a mid-log phase in synthetic dropout medium containing 2% each of glycerol and lactate (GL). Genes positively regulated (2):
ENO1, GCR1

lacZ - wt vs TF mutant (indirect evidence; Sasaki 2005, PMID 15789351). Strain YHU3002-8C-F16. Condition: Transformants were grown to a mid-log phase in synthetic dropout medium containing 2% glucose. Genes positively regulated (2):
ENO1, GCR1

RT-PCR - wt vs TF mutant (indirect evidence; Sasaki 2005, PMID 15789351). Strain YHU3002-8C-F16. Condition: mRNA was prepared from the cells grown in YPAGL to an early-log phase. Genes positively regulated (2):
GCR1, CDC19

Microarray analysis - wt vs TF mutant (indirect evidence; Reimand 2010, PMID 20385592). Strain S288c. Condition: YPD medium; mid-log phase. Genes negatively regulated (2):
TVS1, YML034C-A

Microarray analysis - wt vs TF mutant (indirect evidence; Reimand 2010, PMID 20385592). Strain S288c. Condition: YPD medium; mid-log phase. Genes positively regulated (1):
YML009W-B

Proteomics - wt vs TF mutant (indirect evidence; Fendt 2010, PMID 20393576). Strain S288c. Condition: Minimal medium; mid-log phase. Genes positively regulated (12):
PGI1, PGK1, TPI1, ENO1, ENO2, TDH2, GPM1, FBA1, PDC1, ADH1, ALD6, CDC19

Proteomics - wt vs TF mutant (indirect evidence; Fendt 2010, PMID 20393576). Strain S288c. Condition: Minimal medium; mid-log phase. Genes negatively regulated (14):
GLK1, GPD1, KGD2, HXK1, PYC1, GND1, MDH1, ACO1, TAL1, IDH1, CIT1, FUM1, CIT3, TKL1

Proteomics - wt vs TF mutant (indirect evidence; Fendt 2010, PMID 21119627). Strain S288c. Condition: YPD medium; mid-log phase. Genes positively regulated (8):
PGK1, TPI1, ENO2, TDH2, FBA1, PDC1, ADH1, CDC19

Proteomics - wt vs TF mutant (indirect evidence; Fendt 2010, PMID 21119627). Strain S288c. Condition: YPD medium; mid-log phase. Genes negatively regulated (11):
KGD2, HXK1, PYC1, GND1, MDH1, TAL1, IDH1, CIT1, FUM1, CIT3, TKL1

Northern blot - wt vs TF mutant (indirect evidence; Uemura 1990, PMID 2247062). Strain S288c. Condition: growth in glycerol-lactate. Genes positively regulated (1):
ENO1

RT-PCR - wt vs TF mutant (indirect evidence; Mostovoy 2016, PMID 27190003). Strain S288c. Condition: YPD. Genes positively regulated (5):
TPI1, TDH3, GPM1, FBA1, MMO1

RT-PCR - wt vs TF mutant (indirect evidence; Mostovoy 2016, PMID 27190003). Strain S288c. Condition: YPD growth, antisense transcription of the upstream gene. Genes positively regulated (4):
DET1, PDX1, MPE1, PRI2

Enzyme activity - wt vs TF mutant (indirect evidence; Baker 1986, PMID 3025612). Strain Not mentioned. Condition: Gluconeogenic medium. Genes positively regulated (3):
PGK1, TPI1, ZWF1

RNA-seq (indirect evidence; Shin 2021, PMID 33842449). Strain SR7. Condition: YPX (40 g/L xylose). Genes positively regulated (1):
CPP3

RNA-seq (indirect evidence; Shin 2021, PMID 33842449). Strain SR7. Condition: YPD (40 g/L glucose). Genes positively regulated (1):
YML089C

Beta-gal - wt vs TF mutant (indirect evidence; PMID 40816512). Strain BY4743. Condition: YPD medium. Genes negatively regulated (1):
CMK2

Beta-gal - wt vs TF mutant (indirect evidence; PMID 40816512). Strain BY4743. Condition: YPD medium + 0.2M CaCl2 (calcium stress). Genes positively regulated (1):
CMK2

Microarray analysis - WT vs TF Deletion (indirect evidence; Reimand 2010, PMID 20385592). Strain BY4741; S288C; R1158. Condition: Standard YPD conditions Dataset ewxtracted from The Longhorn Array Database (LAD). Transcription factor gene deletion. Genes positively regulated (444):
SEO1, MAK5, SUP45, CNS1, RPS6B, GDT1, RPS9B, RPL21A, PGI1, GPX2, TSC10, EFM2, SSH1, APM3, PHO89, YCL065W, CHA1, VAC17, RRP7, PGK1, YCR013C, ARE1, PWP2, RSA4, SSB1,
GCS1, PPH21, GET3, RPS16B, RPL13A, RPP1A, RPL31A, BDF2, NOP1, SNQ2, RPL4B, TPI1, IPT1, RLI1, TRM1, SAC6, ACL4, HMO1, MSS116, UME6, YDR209C, HTA1, CFT1, SVF1, TRP4,
YDR417C, RPL12A, RAD23, GCD11, ARB1, MXR1, HIS1, RPL34A, MET6, YER152C, MYG1, PAB1, RPN11, PTR3, OSW7, IRC7, ZRT1, VRG4, HUR1, ARO2, RPL1B, RPS2, NSA1, ARC1, RPL28,
RPL7A, ERV14, KAP122, TIM21, VHT1, YGR079W, RPL11B, ASN2, YGR137W, ENP2, NAT2, NSR1, YGR160W, RBG2, ATF2, HGH1, TDH3, ZPR1, RPS0A, PHB2, ENO1, APL6, ZUO1, RPL8A, RPS20,
DED81, GAR1, GGA2, NSG1, KEL1, DBP8, NMD3, ENO2, AIM46, RPN10, RPS4B, QDR2, RHO3, ICE2, GPP1, AGE2, SSM4, TIM44, FAF1, RPL2B, TIR3, SQT1, YVH1, NUC1, RPL17B,
ALB1, SUI2, TDH2, YJR015W, ILV3, URB2, SSC1, TAH11, ANB1, LIA1, RPS5, YJR124C, RPS4A, ADD66, MTR2, SPE1, PRS1, RPL17A, RPS27A, YKL153W, GPM1, AAT1, BUD2, FBA1, PHD1,
MRT4, MET14, RPC37, NAP1, TRM2, RPS21A, RPF2, LDB18, RPL8B, SSA2, PAM18, RAD5, SPT8, BUD28, RFU1, RPL10, EMP70, ALT1, XDJ1, ICT1, ERG27, YLR101C, DIP2, PDC5, MAS1,
VTA1, TOS4, EMG1, HCR1, PWP1, NOP56, YLR198C, YLR202C, MSS51, FRE1, UTP13, UCC1, GPN3, NNT1, SFH1, RPL38, YLR339C, RPP0, DIC1, YLR349W, ILV5, NMD4, ELO3, CSR1, UTP21,
RPN13, RPS1A, ECM7, VMA6, RPL6B, FPR4, SST2, YML131W, ERO1, PGA3, TUB3, DAT1, ALO1, TUB1, DUS1, RPL6A, RPS1B, YMD8, TSA1, RPS18B, UNG1, YML018C, TRM9, SPT5, ERG6,
PLB2, HXT2, ERG5, MRPL3, ARP9, ERB1, ARG7, MOT3, UTP15, ILV2, ASC1, RPL15B, POM152, RRB1, ERG29, RPL13B, TIF34, EAR1, HSC82, RPL36A, TOM40, YMR209C, SCJ1, GAS3, GUA1,
ERG8, UBP8, RRP5, RNA1, DFG5, RPL20A, FAA4, TRM732, RSN1, HAS1, LCB1, ADH2, YMR304C-A, SCW10, UPA2, ELP6, PRE5, ADH6, FET4, YMR321C, ERR3, MCK1, MRPS18, YNL303W, RPL18B,
TOS6, RFC3, CAF40, HCH1, LTO1, FOL1, NRD1, RPA49, CRS1, NAR1, KEX2, ALG9, PPN2, GCR2, IPI3, RPS3, YNL174W, YNL165W, CUZ1, AAH1, KRE33, NMA111, NCS2, DBP2, RPS7B,
YNL089C, TCB2, IMP4, RPL9B, SUN4, YDJ1, NOP2, BOP3, BCL1, RCM1, SIS1, RLP7, URK1, SMM1, MRPL50, BUD17, CPR8, ALG12, ABZ1, DBP6, TRM112, ARG8, CDC33, TRM11, HRP1,
RPS19A, MCH4, YOL118C, ZEO1, WRS1, MPD2, ADH1, YOL079W, BRX1, SPE2, PRE6, MDM38, TSR4, TOS7, RCL1, UTP23, SLG1, WHI2, DBP5, RPL3, TMA46, RKI1, PEX27, MCA1, BFR1,
YOR199W, MRM1, YOR203W, NOC2, RFC1, YOR218C, WTM2, MGE1, RPL33B, SSP2, SEC63, GCD1, RPN8, GPN2, YTM1, MUM3, MBF1, MCH5, YOR309C, NOP58, GNT1, PMT3, PRO2, RPA43, GDS1,
VTS1, PRT1, RAD17, ATF1, FEX1, ERR1, ERR2, SAM4, DIM1, RPL36B, YPL245W, HSP82, NEW1, RPL1A, PCL8, SRP72, AFT2, ETL1, RPL7B, YPL197C, DDC1, RTT10, TGS1, PRP46, NOP53,
RPL33A, RPL5, TAF14, HHO1, PEX25, NOG1, RPS6A, RLM1, RPS9A, RPL21B, GCR1, TIM50, ALD6, MNN9, DIG1, YPL039W, SVL3, TRM44, MET12, SWI1, SUT2, RPA135, ARP7, TIF5, TAH18,
ARO7, SPE3, TPO3, ECM1, CDC19, RBG1, KIN3, YAR068W, RPL32, SHP1, RPL19B, LAS21, TDH1, MTR4, GYP6, KAR2, LYS21, YAL069W, YLL044W

Microarray analysis - WT vs TF Deletion (indirect evidence; Reimand 2010, PMID 20385592). Strain BY4741; S288C; R1158. Condition: Standard YPD conditions Dataset ewxtracted from The Longhorn Array Database (LAD). Transcription factor gene deletion. Genes negatively regulated (397):
YAL066W, YAL065C, YAL064W-B, TDA8, PHO3, PHO5, SIF2, YBR116C, YBR137W, YSW1, SSE2, EHT1, FZO1, YPC1, AME1, ERT1, SPS22, YCL042W, GLK1, ATG22, HIS4, LDB16, YCL001W-A, CIT2, ADY2,
POL4, BUD5, TAF2, FUB1, MSH3, CDC50, OCA4, YCR097W-A, YDL124W, PHO2, RXT3, PBP4, SLC1, STP4, PUS9, YDL023C, GPD1, GPM2, ATP16, RMD1, YDR010C, MRH1, LYS14, PST1, YDR095C,
ALT2, ECM18, MRX16, KGD2, SEC1, SDH4, NUP42, YDR220C, YDR222W, YDR239C, BTT1, PHM6, MRX10, YDR290W, ATP5, RAD34, TIM11, PEP7, YDR344C, HXT3, YPR1, XRS2, SXM1, CYM1, SSN2,
TOM1, PEX29, RSM28, YDR509W, SMT3, IRC4, MMS21, UBC8, KRE29, ERG28, HMF1, GPP2, RGI1, AST2, SLX8, SCC4, BRR2, ECM32, YER188W, COS4, SNO3, SNZ3, YFL040W, HSP12, SMC1,
BLM10, BNA6, YGL262W, HXK2, YGL230C, COX13, YGL188C, YGL109W, SCY1, HSF1, YGL052W, DST1, PNC1, AGA2, ALK1, UGA1, MTE1, SCM4, FMP48, SMD1, NNF2, NOP7, VMA21, TPO2, YGR139W,
THI4, PEX35, SOL4, COS8, PAU13, DFP4, YHL042W, SPO11, MCO14, QCR10, NEL1, SRB2, INM1, COX6, CPR2, RRP3, PCL5, ERG7, YNG2, HXT1, YHR095W, HXT5, GRE3, YHR112C, SPL2,
YHR140W, RTT107, FMO1, STB5, SSP1, YHR210C, FLO5, YHR213W, PHO12, IMD2, COX5B, PFK26, SLM1, AIM19, VHR1, IRR1, ATG45, PAN1, EGH1, NRE1, YIR044C, YJL215C, ELO1, YJL169W, QCR8,
SNA3, YAK1, YUR1, MEF2, BBC1, BNA1, CYC1, RAD7, CBF1, ACF4, TMH11, BIR1, URA8, YJR114W, HXT16, OXP1, PTK1, STE3, KKQ8, APE2, SDH3, CTK1, YKL115C, YKL107W, SEG2,
APE1, YKL091C, MIF2, SRX1, MDH1, YNK1, YKL066W, SFK1, GPX1, CDC16, TOF2, SKG1, FLO10, HSU1, SDH2, RIX7, ISA1, POM33, THI73, YLR036C, COX12, EMA19, SRL2, AVL9, YLR124W,
USB1, YLR156W, YLR159W, YLR161W, IDP2, TFS1, YLR179C, BNA5, YLR232W, YLR235C, SYM1, YLR252W, GSY2, YLR282C, ATP14, YLR297W, HRI1, CDA1, SPO77, TAL1, ATG33, COX8, IMD3, COS3, NDI1,
RPM2, YML083C, ATP18, DAK1, CYB2, YML053C, CAT2, YMR007W, FMS1, RCH1, MIH1, YET2, AAC1, PGM2, YMR135W-A, DNF3, ALD2, SPT21, YMR181C, RGM1, ICY1, COA6, GAD1, HOR7, YMR254C,
COX7, URA10, SCS7, PRM15, TDA1, YMR315W, YMR326C, DDI2, SNZ2, GOR1, LAP3, ADE12, IES2, NNR1, FMP41, YGP1, YNL134C, TEP1, YNL109W, YNL108C, COX5A, YNL018C, SPO1, CIT1, SOL1,
YNR071C, HXT17, YOL163W, HXT11, RIB4, GAS4, MDH2, RRI2, NDJ1, SPO21, MET22, GPD2, GPM3, DDR2, ROD1, CIN5, HMS1, GLO4, YOR050C, CYT1, AIM41, ODC2, DSC3, RDL1, YOR289W,
YOR318C, TYE7, YOR387C, PLC1, GUP2, CQD1, SEC16, LEE1, ARL3, YPL035C, SKS1, CTF19, IRC15, CIP1, YPR003C, ICL2, MRX21, JID1, ASR1, YPR172W, GDH3, BDH1, GEM1, YAL037W, MTW1,
SWC3, FUN14, ERP2, VPS8, PAU7, KTD1, PRM9, PHO11, IMD1, YAR075W, SRO77, SEA4, ATP1, BNA4, HOI1, CDC27, YBL073W, SHE1, RER2, UGA2, YBR012C, YBR013C, FUR4, SCO2, RKM3,
YBR053C, YRO2, TIP1, PRY1, IKS1, YJL043W, IRC18, YDR034C-C, YDR210W-A, YIL171W, YLR410W-A, YOL103W-A, HXT12, YOR192C-A, YOR343W-A, YPL257W-A, YBL101W-A, YCL020W, YDR261W-A, YFL002W-B, YGR161W-A, YKR035C

Microarray analysis - wt vs TF mutant (indirect evidence; Fendt 2010, PMID 20393576). Strain S288c. Condition: Minimal medium; mid-log phase. Genes negatively regulated (257):
PAU8, YAL064W, PHO3, AIM3, TKL2, TPS1, CKS1, ADH5, MET8, PCS60, TDP1, THI2, YBR284W, YCL042W, GRX1, AGP1, STP22, SRD1, ABP1, GIT1, YCR102C, PAU3, THI13, AAD4, YDL241W,
YDL218W, PCL9, SFA1, MSH5, YDL124W, YDL109C, DIA3, GPM2, NTH1, GAL3, NRG1, PST1, TPS2, HSP42, MET32, HSP78, YAP6, PRO1, EAF1, ESF1, YPR1, ATO3, IAT4, URH1, JIP4,
YDR476C, SMT3, EMI2, FDC1, YEF1, YER010C, PIC2, GPP2, AST2, VFA1, SPI1, BUR6, TMT1, DAK2, LAM5, HSP12, ROG3, YGL258W-A, ADH4, HFM1, YGL185C, ARI1, AMS1, PRM8, PNC1,
UGA1, FMP48, ROM1, CTT1, ASK10, TPO2, THI4, GTO1, RTS3, AZR1, SOL4, MGA1, IMA1, MAL13, COS8, SPO11, YHL012W, SHU1, SPO13, INM1, YHK8, CPR2, HXT1, GRE3, YHR112C,
ARO9, SPO12, OYE2, IMD2, PAU14, AIM19, SPO22, HOP1, PRM2, CST6, PDR11, EGH1, MET28, NRE1, YPS6, YJL218W, CDC6, ASG7, NCA3, PRM10, YJL107C, MHO1, PTK2, MNN14, BNA2,
YJR096W, URA8, YJR115W, TDA4, YJR149W, OXP1, YRA2, EAP1, STE3, PIR3, NNR2, MYO3, DGR2, YKL091C, OSI1, ASK1, SFK1, MET1, MSA2, SRL3, PTR2, PAU18, HSU1, LOT6, OSW2,
XYL2, APC9, TFS1, NCW2, HMX1, GSY2, BOP2, YLR326W, LUG1, PUN1, YLR460C, PAU4, WAR1, DAK1, CYB2, YML053C, CAT2, PLB1, SOK2, FMS1, ARG80, LAF1, YMR181C, RGM1, FSH2,
GAD1, GTO3, TDA1, FKS3, YMR315W, MET2, GOR1, LAP3, YNL208W, YGP1, ALF1, YNL108C, YAF9, NCE103, SPO1, RCF2, SOL1, MSO1, YNR071C, COS10, YOL162W, ENB1, RIB4, MED7, MDH2,
WSC3, NDJ1, IZH4, GPD2, NTG2, CIN5, VHS3, MSA1, CRC1, RPO31, GCY1, FIT2, PHR1, ATG41, FMP40, GUP2, PPQ1, DAP1, SET6, PRM4, LCL1, IRC15, CIP1, ICL2, TIP41,
JID1, TDA6, GDH3, BDH1, FRT2, FUN14, KTD1, DFP2, PRM9, PHO11, IMD1, SCS22, TEL1, HAP3, FUS3, ACH1, GAL7, FUR4, GIP1, YRO2, TIP1, TAT1, YBR071W, TEC1, IMP21,
YER053C-A, YER188C-A, YHL048C-A, YLR466C-B, YMR315W-A, MIP6, YOR381W-A

Microarray analysis - wt vs TF mutant (indirect evidence; Fendt 2010, PMID 20393576). Strain S288c. Condition: Minimal medium; mid-log phase. Genes positively regulated (170):
ICS2, DUR12, GPX2, EFM2, SUL1, MAL33, GFD2, YCL002C, YDL129W, MRK1, GCV1, MIX14, TMS1, TMN2, CSN9, ATC1, ADR1, CTA1, MTH1, PHM6, ZIP1, HXT7, FIT1, YEL075C, TCA17,
FAA2, FCY22, ALD5, LDM1, PET122, YER158C, GRX4, ZNF1, GAT1, IRC7, COS12, MIG2, TPN1, MND1, MIG1, BIL2, GSC2, MUP1, CLD1, VSB1, ECL1, TDA10, SPG1, TNA1, WSC4,
ECM12, YHR022C, POT1, GUT2, MCM10, RPI1, TIR3, DAL1, DAL4, DAL7, OPT1, MNN5, CPS1, INO1, RPC17, JJJ3, DAL5, SRY1, RCI50, HAP4, MBR1, RRP14, MSN4, DAL80, KTR2,
YKR075C, MTD1, MMP1, YCT1, PUF3, MEF1, ALT1, PUT1, UPS2, ATG38, ATG39, DIC1, CAR2, HXT2, YMR013W-A, ISF1, ERG29, NDE1, YMR158C-A, GCV2, YMR206W, YMR209C, MGL2, CAT8, DYN3,
FET4, YMR321C, GCR2, YNL162W-A, MPF1, AAH1, YNL095C, AQR1, ARE2, YOL159C-A, ZPS1, YGK3, SIL1, IZH2, YOR008C-A, NRT1, ECM3, RGS2, SIA1, PET123, PNS1, GAC1, HES1, SEC63, OSW1,
SPS4, SFG1, PUT4, YOR365C, ALD4, FEX2, SAM4, YPL245W, YIG1, NOP53, EEB1, SSU1, GPI2, GCR1, SUR1, LEE1, SSN3, SMK1, AQY1, HPA2, ECM1, YAR066W, YAR068W, BRN1, ECM13,
FUI1, YBL029W, YBL028C, HSP26, PFF1, YBR196C-A, TYC1, YDR169C-A, YDR182W-A, YGR204C-A, YHL015W-A, YHR022C-A, YIR021W-A, YKL183C-A, YLR154W-E, YLR154C-H, YLR264C-A, YMR230W-A, YAR035C-A, YBL071C-B

Microarray analysis - WT vs TF Deletion (indirect evidence; Fendt 2010, PMID 21119627). Strain FY4. Condition: Grown in minimal medium batch cultures with 10 g/L glucose at 30°C, 300 rpm and exponential growth. Transcription factor gene deletion. Genes negatively regulated (1074):
PAU8, YAL064W, FLO9, PHO3, RXT2, IML3, AIM3, TKL2, PTC4, TPS1, VMA2, HSL7, CKS1, ADH5, ARA1, TBS1, APD1, SLI15, CDC28, SSE2, ECM31, EHT1, SMP1, MED8, TAF5,
MET8, PCS60, TDP1, YBR225W, PBP2, ARC40, ABD1, AAG1, THI2, ISW1, RRT2, HIS7, MTC4, TAE1, UBX7, PPS1, DUG2, YBR284W, PAU24, PRD1, APA1, POF1, YCL042W, GLK1, GID7,
SRO9, GRX1, STE50, HIS4, RNQ1, AGP1, LEU2, DCC1, STP22, CDC10, DFP3, SRD1, MAK32, TAF2, THR4, TVS1, SED4, SOL2, PTC6, ABP1, GIT1, EMA35, YCR102C, PAU3, COS7,
THI13, AAD4, YDL241W, PHO13, PTP1, GCS1, YDL218W, UGA4, SEC31, VMA1, PCL9, GLT1, SFA1, STE7, MSH5, LDB17, COP1, YDL144C, CCT4, RPO21, SCM3, CDC48, YDL124W, SNA4, HEM25,
CYK3, RRP42, YDL109C, PHO2, BUG1, RAM1, LUC7, YDL086W, VAM6, YET3, PBP4, SLC1, NAT1, ARP2, MRX9, DIA3, GPD1, GPM2, CDC7, PTC1, NTH1, GAL3, SNQ2, ATG31, REG1,
PST2, MRH1, LYS14, ARO3, NRG1, HEM13, HEM12, PST1, YDR061W, TPS2, SED1, GRX3, BMH2, TRS85, YDR109C, ALT2, TMA64, KIN1, YDR124W, ARO1, MTC5, YDR131C, MRX16, MTQ2, DOP1,
PEX7, SAN1, SWI5, KGD2, NUM1, HSP42, SDH4, SND1, CCT6, NUP42, REF2, COQ4, EBS1, TCP1, ADK1, HEM1, TRS23, MET32, HSP78, YAP6, YDR262W, CIA1, SSD1, HDA2, PRO1,
CFT1, PFU1, GIC2, ASP1, MSN5, YDR341C, PAL1, ATP22, EAF1, ESF1, YPR1, ATO3, RVS167, IAT4, RPT3, URH1, SIZ1, CAD1, THI74, LRS4, YDR444W, YHP1, TFB3, PKH3, JIP4,
YDR476C, SNF1, VPS72, RIB3, SAM2, SMT3, EMI2, GRH1, URC2, PAD1, FDC1, YDR541C, DLD3, PRB1, PCM1, HAT2, PAU2, FRD1, GLY1, YEF1, RAD23, RIP1, GTT3, VAB2, YND1,
PAC2, YER010C, PRP22, PRO3, GCD11, GAL83, SAH1, ACA1, HOM3, PIC2, GPP2, RRT13, RNR1, AIM9, GET2, PTC2, TRP2, PRS2, UBC6, AST2, GLE2, VFA1, GDI1, SPI1, UBP3,
BUR6, TMT1, TOG1, SNO3, SNZ3, AAD6, DAK2, OTU1, LAM5, YPT1, CAK1, FRS2, LPD1, HSP12, WWM1, CDC4, RPN11, GCN20, AIP5, YFR018C, ROG3, LSB3, ECO1, DUG1, RET2,
RPN12, YGL258W-A, ADH4, ZRT1, HXK2, RTG2, HFM1, PDE1, HAP2, ADE57, SEC15, SAP4, COG1, SPT16, CHC1, ARO8, MDS3, YGL185C, GTS1, TOS3, XRN1, CUP2, SUT1, RCK1, ARI1,
AMS1, HUL5, SEC27, PCL10, SNT2, CEG1, CWC23, SNF4, VPS73, SEH1, NBP35, KXD1, HSF1, NPY1, RAD6, PRM8, RPT6, RIM8, RNA15, DST1, YGL039W, PNC1, VIR1, TRP5, PGD1,
PIB2, CKB1, ATE1, PDR1, SCL1, RPN14, EFM5, TFG2, MCY1, YGR017W, UGA1, KSS1, BUD9, RME1, UFD1, FMP48, YGR054W, PEF1, GID10, YGR067C, ROM1, TWF1, PIL1, CTT1, PRP31,
DBF2, ASK10, ESP1, MEP1, YGR127W, LSB1, TPO2, THI4, GTO1, PTI1, RTS3, CLC1, PUS6, PSD2, YIP1, PBP1, OKP1, UBR1, CRH1, FYV8, YPP1, SLI1, AZR1, YGR237C, BRF1,
SOL4, MGA1, BUD32, TAF1, CWC22, YOR1, ZUO1, IMA1, MAL13, COS8, ARN2, DFP4, YHL042W, ARN1, VMR1, SBP1, ECM29, YHL026C, SNF6, SPO11, YHL012W, PRS3, SHU1, HSE1, OSH7,
SPO13, YSC84, DED81, THR1, RPN1, SLT2, PIH1, INM1, YHK8, CPR2, DYS1, KSP1, HXT1, SFB3, KIC1, GRE3, YPT35, YHR112C, BZZ1, DMA1, CIA2, FUR1, YHR131C, YCK1, ARO9,
DCD1, PEX28, SPO12, TDA11, SOL3, PRP8, CDC23, CTR2, STB5, OYE2, RGD3, GND1, KOG1, ERG9, RPN10, YHR210C, IMD2, PAU14, AIM20, RRD1, VHS2, TAO3, QDR2, QDR1, HOS4,
SEC24, YIL108W, AIM19, SPO22, HOP1, RNR3, MET30, CBR1, GVP36, PRM2, CST6, CAP2, BCY1, IRR1, BAR1, PDR11, NAS2, AIM21, EGH1, MET28, DAL81, MND2, MGA2, NRE1, YPS6,
YJL218W, YJL206C, ECM25, UBP12, ELO1, CDC6, SOP4, ASG7, ERG20, HSP150, CIS3, FAR1, DAS1, YAK1, URA2, PBS2, RPE1, NCA3, PRM10, YJL107C, PHS1, RNR2, BBC1, TPH3, MAD3,
CCT8, PRE3, APL1, MHO1, TMA22, RAV1, NUP85, UTR1, PTK2, MNN14, ARP3, HAM1, OPI3, CDC11, BNA2, ACF4, JSN1, FIP1, YJR096W, YJR098C, URA8, CPA2, YJR115W, TDA4, ENT3,
NMD5, HIR3, YJR142W, YJR149W, YJR154W, YKL222C, OXP1, YRA2, DOA1, TRP3, UBA1, CBT1, EAP1, PEX1, SDS22, CNB1, ASH1, FAS1, STE3, NNK1, PIR1, PIR3, RCN1, NNR2, MCR1,
RPT1, SDH3, MYO3, YPK1, DGR2, PRR1, APN1, SLD2, YKL091C, CAB3, MDH1, OSI1, MNR2, DEF1, ASK1, SFK1, UGP1, TTI1, IXR1, URA6, SKA1, RAM2, HCS1, PUT3, YKR018C,
ALY1, BCH2, SPC34, KAE1, SHB17, NAP1, CCP1, MET1, YKR070W, MSA2, VPS501, HBS1, OMA1, TGL4, SRL3, PTR2, PAU18, HSU1, YLL056C, SDH2, UBI4, FRA1, POM33, DPS1, SFI1,
SSL1, SSK1, LOT6, IZH3, SMF3, AFB1, RPS0B, OSW2, SPT8, REX2, FRS1, XYL2, LAM6, SUL2, ICT1, APC9, SEN2, AHP1, HOG1, CFT2, TML25, ACE2, USB1, CKI1, RRN5,
DPH6, TFS1, YLR179C, SAM1, ATG26, NCW2, PBA1, HMX1, ENT2, PNP1, TUB4, FRE1, ECM22, CDC42, BNA5, VPS34, MAP1, IRC20, GSY2, LCB5, BOP2, DCS1, GSP1, MET17, STT4,
UBC12, YLR326W, VRP1, NIT3, LUG1, TAL1, STE11, MDM30, SSQ1, VID22, STP3, IKI3, VAC14, CST9, SKI2, VIP1, PUN1, CDC73, MAG2, CRN1, IMD3, CNA1, LEU3, YLR460C, PAU4,
RSC9, YML119W, CTK3, SEC65, PRE8, CPR3, WAR1, FPR3, DAK1, ITT1, CYB2, YML053C, GAL80, CAT2, TSA1, PPZ1, SPT5, CDC5, PLB1, SEC59, SOK2, FMS1, YMR027W, HOF1, MSN2,
CCS1, ARG80, MCM1, NUP116, UBX4, MOT3, ABF2, SEC14, ADH3, AIP1, MTG1, YMR099C, LAF1, MYO5, ASI1, RIM11, SIP5, RIM13, MSS11, PAH1, ALD2, HOT1, YMR181C, RGM1, SGS1,
VTI1, INP1, ERG8, FSH2, ORA1, RKR1, GAD1, GTO3, TPS3, URA10, SCS7, DSK2, PRM15, ABZ2, TDA1, FKS3, PSE1, YMR315W, AAD14, PFS2, PHA2, STB1, BXI1, MET2, GOR1,
PDR17, YIF1, NRD1, SLA2, ZWF1, LAP3, SIN4, PDR16, ATG4, ADE12, IES2, VID27, YNL208W, YNL194C, YNL193W, DUG3, YNL190W, PBR1, RHO5, YGP1, INN1, ALF1, THO2, YNL134C, TEP1,
DMA2, YNL108C, YAF9, APP1, NST1, SAL1, NIS1, YDJ1, MTQ1, YNL058C, OCA2, POR1, VAC7, MSG5, LAP2, YIP3, BDP1, IDH1, NCE103, HDA1, PUB1, HEF3, SPO1, SIS1, CIT1,
VPS27, ATG3, RCF2, SNF12, PPG1, SOL1, MVD1, MSO1, POP2, BIO3, DSE4, YNR071C, AIF1, COS10, BDS1, YOL163W, YOL162W, ENB1, RIB4, RTC1, MED7, MDH2, WSC3, NDJ1, IZH4,
PKH2, SDD3, TRM10, HAL9, ATG19, NBA1, INP54, MET22, CRT10, GPD2, ARG1, GPM3, THI20, LDS2, NTG2, YOL036W, LAG2, DIS3, TLG2, MDM12, SIN3, PHO80, SGT2, RTS1, HST3,
CIN5, DFG16, CYC2, GLO4, CUE5, ETT1, VHS3, SGT1, CKA2, CYT1, MSA1, CDC21, TGL5, CRC1, CEX1, RPO31, RPT5, GCY1, RUP1, ISN1, NFI1, PUP1, YRR1, YRM1, MPC54,
NPT1, STE4, ODC2, WTM2, WTM1, MKK1, ENV9, SRL1, TUM1, RPT4, HRK1, FSF1, FSH3, SNF2, YOR292C, BUD7, COT1, LDB19, PRO2, SCD5, VMA4, MRS2, TFB6, HAP5, NUD1,
GDH1, ATF1, FIT2, PHR1, YOR389W, MDL2, FUM1, CLN2, VIK1, ATG41, GYP5, HSP82, RVB2, FAS2, YPL229W, CET1, MMT2, FMP40, FLC1, THI6, PGC1, HRR25, TPK2, OXR1, GUP2,
TCO89, PPQ1, CUP9, DAP1, MEX67, SET6, CDC60, PRM4, KIP2, RRD2, PRP46, ISU1, SPO19, GDE1, ELP4, PNG1, GLR1, SEC16, BTS1, LCL1, LGE1, CAM1, YFS1, PHO85, ERG10,
SKS1, VTC3, IRC15, CIP1, TAF3, RQC2, ICL2, HAA1, CMR3, MCM4, EAF3, CCL1, SRO7, HTS1, VMA13, TIP41, JID1, HOS1, YPR071W, TKL1, GRS2, ASR1, DBF20, PIS1, RGC1,
CLB2, AXL1, YPR127W, CTF4, URN1, TDA6, MMS1, PRP4, SEC23, DPM1, YPR196W, GDH3, BDH1, OAF1, GEM1, PTA1, ERV46, CLN3, FUN19, FRT2, TPD3, DEP1, CYS3, SPO7, FUN14,
SSA1, VPS8, ERP1, RFA1, KIN3, CDC15, KTD1, DFP2, PRM9, SWH1, PHO11, IMD1, PAU9, ROX3, SCS22, MAP2, TEL1, HOI1, PET112, ILS1, AST1, SEF1, PIN4, SEC17, PRE7,
APL3, RIB1, PIM1, HAP3, APN2, FUS3, ACH1, RER2, IPP1, KAP104, GAL7, GAL1, FUR4, OLA1, PDX3, CHS2, GIP1, YRO2, UBP14, AKL1, ORC2, YBR062C, TIP1, TAT1, YBR071W,
SLM4, RPG1, SEC18, UBC4, TEC1, AAC3, NET1, YJL068C, MPM1, LOG1, RTT101, NSP1, VPS53, IMP21, YER053C-A, YER188C-A, YHL048C-A, YHR175W-A, YLR466C-B, YMR315W-A, MIP6, YOR381W-A, YOR394C-A, YHR214C-D

Microarray analysis - WT vs TF Deletion (indirect evidence; Fendt 2010, PMID 21119627). Strain FY4. Condition: Grown in minimal medium batch cultures with 10 g/L glucose at 30°C, 300 rpm and exponential growth. Transcription factor gene deletion. Genes positively regulated (579):
SEO1, FES1, VID24, ATG42, MRPS9, ICS2, MBA1, RIM2, MSI1, PGI1, DUR12, HPC2, PYC2, YBR220C, GPX2, RGD1, TSC10, EFM2, APM3, SUL1, MAL33, CHA1, SPB1, GFD2, FUS1,
YCL021W-A, YCL002C, YCP4, ADP1, RBP95, NPP1, PHO87, ERS1, HEM3, GGC1, SNF3, DLD2, DLD1, PAR32, SAS10, YDL129W, KIN28, MRK1, KNH1, GCV1, DAS2, RAD28, MIX14, ENA5, TPI1,
LCB2, IPT1, VTC5, ILT1, SPO71, TMS1, TMN2, MRPL1, VBA4, YCF1, RSM24, CSN9, ATC1, MSS116, ADR1, MRPL7, PRP28, CTA1, MTH1, RNH202, PHM6, ZIP1, OMS1, MRPL35, YSP2,
PEX3, GPI8, MRPS28, HXT7, MRP1, TRP4, BCP1, BCS1, ARH1, PDR15, ERD1, HKR1, TIF35, DOT1, PHO8, RSM28, FIT1, YEL075C, AVT2, CAN1, RML2, TCA17, GDA1, EAF5, MNN1,
NOP16, FAA2, MIG3, GLN3, FCY22, ALD5, ICP55, LDM1, DOT6, MAM1, PET122, YER158C, RAD4, GRX4, BMH1, YER186C, ZNF1, FET5, RPO41, GYP8, BST1, GAT1, CMK1, ERJ5, IRC7,
COS12, MTO1, SHE10, VRG4, MIG2, TPN1, MND1, SUA5, PMR1, ROG1, GPI10, YGL140C, FLC3, MRM2, RSM23, RMD9, PAN2, GUP1, MNP1, OCH1, MIG1, SCW11, BIL2, SEC9, GSC2,
TIM21, YGR045C, MUP1, VHT1, ENV11, PRP38, SLX9, CLB1, CLD1, DAM1, VSB1, ECL1, NAT2, CCM1, RSR1, MSM1, RNR4, HGH1, TDH3, PMT6, TDA10, CCH1, YHB1, SPG1, PEX21,
